MNXR125002: reaction in the MetaNetX namespace

Reaction: 2 H(+) + butanoate + 4-nitrophenol = p-nitrophenyl butyrate + H2O
Mass and charge balanced.
Compounds:
- H(+) (MNXM1; mnx:PROTON), H, charge 1, SMILES [H+]
- butanoate (MNXM458; chebi:17968), C4H7O2, charge -1, SMILES CCCC(=O)[O-]
- 4-nitrophenol (MNXM526; chebi:57917), C6H4NO3, charge -1, SMILES O=[N+]([O-])C1=CC=C([O-])C=C1
- p-nitrophenyl butyrate (MNXM20221; chebi:85867), C10H11NO4, charge 0, SMILES CCCC(=O)OC1=CC=C([N+](=O)[O-])C=C1
- H2O (WATER; mnx:WATER), H2O, charge 0, SMILES [H]O[H]
EC numbers: 3.1.1; 3.1.1.1 (carboxylesterase); 3.1.1.14 (chlorophyllase); 3.1.1.2 (arylesterase); 3.1.1.7 (acetylcholinesterase); 3.1.1.74 (cutinase); 3.1.1.88 (pyrethroid hydrolase); 3.1.2.12 (S-formylglutathione hydrolase); 3.1.2.2 (palmitoyl-CoA hydrolase)

The same reaction in each source database:
- MetaCyc RXN-20738: 4-nitrophenyl butanoate + H2O => 4-nitrophenol + butanoate + 2 H+
- SABIO-RK 9766: H2O + p-Nitrophenyl butyrate = Butanoate + p-Nitrophenol
